Pathway figure: Pathways analysis of the proteins listed in  by means of the Ingenuity software
Paper: Mechanistic Study of the Phytocompound, 2- β -D-Glucopyranosyloxy-1-hydroxytrideca-5,7,9,11-tetrayne in Human T-Cell Acute Lymphocytic Leukemia Cells by Using Combined Differential Proteomics and Bioinformatics Approaches. Jeng-Yuan Shiau, et al. Evid Based Complement Alternat Med. 2015;2015:475610. PMC4628672, F3
Text mining of the figure suggests these Homo sapiens genes: BCL2, PARK7, VDAC2, BID, CASP9, APAF1, LMNB1
Text mining of the figure suggests these Mus musculus genes: Bcl2, Park7, Vdac2, H20, Bid, Casp9, Apaf1, Lmnb1

Caption: Pathways analysis of the proteins listed in by means of the Ingenuity software. Mitochondrial dysfunction pathway (a) and granzyme B (GZB) signaling pathway (b) are proposed according to the structured network knowledge-based strategy. In (a), increase in the permeability of VDVC proteins in the outer mitochondrial membrane is assumed to allow for CYTC and, therefore, relevant to mitochondrial dysfunction and apoptosis. The VDVC-mediated apoptosis involves the formation of apoptosome and an activation of the caspase cascade. PRDX3 acts as an antioxidant protein to catalyze the degradation/reduction of hydrogen peroxide to water. Oxidative stress promotes the formation of ROS in mitochondrial complexes 1 to 4 and can cause mitochondrial damage. PARK7 acts as an antioxidant player and antagonizes the loss of mitochondrial function. In (b), GZB exerts its apoptotic function via the BID-dependent and BID-independent pathways. In BID-dependent route, GZB degrades BID to generate its active truncated BID (tBID), thereby inducing cell death via the formation of apoptosome and activation of caspases. In BID-independent route, GZB can activate different caspases and caspase substrates (e.g., LMNB1, etc.) independent of BID cleavage, leading to apoptosis. Red and blue indicate the proteins which are up- or downregulated by the plant compound, GHTT, in Jurkat cells. Translocation (—▹), activation (⟶), inhibition (⊣), and catalysis (—⋄) are indicated.
